Pathway figure: Detail of the IL-6 signaling pathway
Paper: A Kinetic-Model-Based Approach to Identify Malfunctioning Components in Signal Transduction Pathways from Artificial Clinical Data. Xianhua Li, et al. Biomed Res Int. 2015;2015:415083. PMC4678239, F5

Caption: The detail of the IL-6 signaling pathway. It was adapted from Moya et al., 2011 [].
